Newly proposed pathways for the effect of GA on angiogenesis in ovarian cancer cells
Gallic acid, a phenolic compound, exerts anti-angiogenic effects via the PTEN/AKT/HIF-1α/VEGF signaling pathway in ovarian cancer cells. ZHIPING HE, et al. Oncol Rep. 2016 Jan;35(1):291-297. PMC4699619, Figure 6

Text mining of the figure suggests these Homo sapiens genes: VEGFC, VEGFA, AKT2, AKT1, VEGFD, VEGFB, AKT3, PGF, PTEN
